EC 2.4.1.302: L-demethylnoviosyl transferase

Reaction catalysed:
- dTDP-4-O-demethyl-beta-L-noviose + novobiocic acid = desmethyldescarbamoylnovobiocin + dTDP + H(+)
Other names: L-noviosyl transferase
Comments:
- The enzyme is involved in the biosynthesis of the aminocoumarin antibiotic, novobiocin.
Class: Transferases (EC 2.-.-.-) > Glycosyltransferases (EC 2.4.-.-) > Hexosyltransferases (EC 2.4.1.-)
Rhea reactions: dTDP-4-O-demethyl-beta-L-noviose + novobiocic acid = desmethyldescarbamoylnovobiocin + dTDP + H(+) (RHEA:36695)
Pathways recorded on its proteins:
- Antibiotic biosynthesis; novobiocin biosynthesis (1)

Swiss-Prot proteins (1 in 1 organisms):
- Streptomyces niveus (Streptomyces spheroides): novM (Q9L9F5)
